Curated chemical-gene interactions, Comparative Toxicogenomics Database
Organism: organism not stated

The compound results in increased expression of protein:
- GSR (PMID 24480520)

Effects on cell and tissue processes:
- the compound results in increased glutathione metabolic process, in Upper Gastrointestinal Tract (PMID 24480520)
- the compound results in increased innate immune response in mucosa, in Upper Gastrointestinal Tract (PMID 24480520)
- the compound results in increased mucus secretion, in Upper Gastrointestinal Tract (PMID 24480520)
- the compound results in increased regulation of superoxide dismutase activity, in Upper Gastrointestinal Tract (PMID 24480520)

Compound: beta-myrcene (MeSH C008574)
